# CFL1
Type: protein
Organism: Homo sapiens
Identifier: P23528
Protein name: Cofilin-1

Targets:
- CFL1 down-regulates Axonal_growth_cone_formation (phenotype) (indirect). PMID 16226035
- CFL1 down-regulates the quantity of F-actin_assembly (phenotype) by binding. PMID 27871158